Organism: Bos taurus
Type: enzyme
General function: Cell cycle control, cell division, chromosome partitioning

Associated metabolites:
Zinc

Protein: RNF219 protein (gene RNF219, UniProt A7Z060, BMDBP02325)